General model for the relationship between JNK signaling pathway and the others, in the obesity-driven insulin resistance
The Role of JNk Signaling Pathway in Obesity-Driven Insulin Resistance. Jia Feng, et al. Diabetes Metab Syndr Obes. 2020;13:1399-1406. PMC7196768, F1

A general model for the relationship between JNK signaling pathway and the others, in the obesity-driven insulin resistance. JNK plays a critical role in obesity-induced pro-inflammatory state, leading to enhanced production of pro-inflammatory factors such as IL-1β, TNFα and IL-6. These factors are likely to induce impaired glucose metabolism and insulin resistance in a number of ways (see text for details). For example, JNK inhibits insulin signaling pathway and increases the production of inflammatory cytokines. Pro-inflammatory factors regulate PPARγ to control the expression of adiponectin and pro-inflammatory state. NF-κB signaling pathway can be affected by JNK to regulate the expression of inflammation cytokines. PTP1B activated by inflammation cytokines may block the insulin signaling pathway and activate JNK signaling pathway to aggravate insulin resistance.
